Organism: Pseudomonas aeruginosa PAO1
Source: CollecTF

Activated targets (1):
- katA (PA4236), catalase: site CTGTCATTCATCCTTAAC at NC_002516.2:4753865-4753882, EMSA, GUS reporter gene assay, PSSM site search, PMID 16238634

Regulon: PhoB regulon
Regulator gene: P23620, two-component response regulator PhoB
